Rex - Clostridia-1
Clostridia-1, RegPrecise 3

Biological process: Energy metabolism
Effector: NADH
Regulator family: Rex
Regulator type: Transcription factor
Regulation mode: repressor
Genomes: Clostridium beijerincki NCIMB 8052 (16 genes); Clostridium perfringens ATCC 13124 (15 genes); Clostridium tetani E88 (19 genes); Clostridium acetobutylicum ATCC 824 (17 genes); Clostridium novyi NT (22 genes); Clostridium botulinum A str. ATCC 3502 (15 genes); Clostridium kluyveri DSM 555 (7 genes); Clostridium butyricum 5521 (20 genes)
Most common sites: TTGTTATAATATTAACAA, ATGTGAATTAATTAACAA, AAGTTAATTATTTAACAA, TTGATAAAATAATCACAA, TTGATAAAATAATAACAT, TTGTTTAAATTTTAACAA

Regulated gene orthologs, most conserved first:
- hbd (3-hydroxybutyryl-CoA dehydrogenase (EC 1.1.1.157)): 8 of 8 genomes (Cbei_0325, CPF_2581, CTC02423, CAC2708, NT01CX_0470, CBO3201, CKL_0458, CBY_3045)
- crt (3-hydroxybutyryl-CoA dehydratase (EC 4.2.1.55)): 8 of 8 genomes (Cbei_0321, CPF_2585, CTC02427, CAC2712, NT01CX_0474, CBO3202, CKL_0454, CBY_3041)
- bcd (Butyryl-CoA dehydrogenase (EC 1.3.99.2)): 8 of 8 genomes (Cbei_0322, CPF_2584, CTC00710, CAC2711, NT01CX_2324, CBO3199, CKL_0455, CBY_3042)
- etfB (Electron transfer flavoprotein, beta subunit): 8 of 8 genomes (Cbei_0323, CPF_2583, CTC00711, CAC2710, NT01CX_2323, CBO3198, CKL_0456, CBY_3016)
- etfA (Electron transfer flavoprotein, alpha subunit): 8 of 8 genomes (Cbei_0324, CPF_2582, CTC00712, CAC2709, NT01CX_2322, CBO3197, CKL_0457, CBY_3017)
- bdh (NADPH-dependent butanol dehydrogenase (EC 1.1.1.-) / Butyraldehyde dehydrogenase): 5 of 8 genomes (Cbei_2181, CTC02422, NT01CX_0468, CBO1643, CBY_3747)
- ptb (Phosphate butyryltransferase (EC 2.3.1.19)): 5 of 8 genomes (Cbei_0203, CPF_2657, CTC02546, CAC3076, CBY_2919)
- buk (Butyrate kinase (EC 2.7.2.7)): 5 of 8 genomes (Cbei_0204, CPF_2656, CTC02545, CAC3075, CBY_2920)
- thl (3-ketoacyl-CoA thiolase (EC 2.3.1.16) @ Acetyl-CoA acetyltransferase (EC 2.3.1.9)): 5 of 8 genomes (Cbei_3630, CTC00312, CAC2873, NT01CX_0603, CBO3200)
- noxE (NADH oxidase (EC 1.6.99.3)): 4 of 8 genomes (CPF_0728, CTC01178, NT01CX_0308, CBO1580)
- adhE (Alcohol dehydrogenase (EC 1.1.1.1), Fe-dependent; Acetaldehyde dehydrogenase (EC 1.2.1.10)): 4 of 8 genomes (CPF_2855, CTC01366, CBO0345, CBY_3753)
- thlA (Acetyl-CoA acetyltransferase (EC 2.3.1.9)): 3 of 8 genomes (Cbei_0411, CPF_2460, CBY_1290)
- hyd (Periplasmic [Fe] hydrogenase (EC 1.12.7.2)): 3 of 8 genomes (Cbei_0327, CTC02417, NT01CX_0464)
- butA (2,3-butanediol dehydrogenase (EC 1.1.1.4)): 3 of 8 genomes (Cbei_1464, CBO2217, CBY_2472)
- ldh (L-lactate dehydrogenase (EC 1.1.1.27)): 3 of 8 genomes (CPF_0098, CAC0267, CBO1519)
- PF04143 (Protein of unknown function DUF395, YeeE/YedE): 3 of 8 genomes (CTC00400, NT01CX_0307, CBO1581)
- fld (Flavodoxin): 2 of 8 genomes (Cbei_4319, CBY_3643)
- por (Pyruvate-flavodoxin oxidoreductase (EC 1.2.7.-)): 2 of 8 genomes (Cbei_4318, CBY_3642)
- narA (Nitrate reductase, catalytic subunit): 2 of 8 genomes (CPF_2052, CBY_3325)
- narB (Nitrate reductase, electron transfer subunit): 2 of 8 genomes (CPF_2051, CBY_3326)
- COG1115 (Putative amino-acid transport protein): 2 of 8 genomes (NT01CX_0309, CBO1579)
- glcD (Glycolate oxidase (EC 1.1.99.14), FAD/FMN-containing): 2 of 8 genomes (NT01CX_1612, CBY_3018)
- maeB (NAD-dependent malic enzyme (EC 1.1.1.38)): 2 of 8 genomes (CBO0246, CBY_2357)
- pflB (Pyruvate formate-lyase (EC 2.3.1.54)): 1 of 8 genomes (Cbei_1009)
- narK (Nitrate/nitrite antiporter): 1 of 8 genomes (CPF_2556)
- narD (Nitrate reductase, NAD/FAD binding subunit): 1 of 8 genomes (CPF_2050)
- frdA (Fumarate reductase flavoprotein subunit (EC 1.3.99.1)): 1 of 8 genomes (CTC01488)
- nadA (Quinolinate synthetase (EC 4.1.99.-)): 1 of 8 genomes (CAC1025)
- nadB (L-aspartate oxidase (EC 1.4.3.16)): 1 of 8 genomes (CAC1024)
- nadC (Quinolinate phosphoribosyltransferase [decarboxylating] (EC 2.4.2.19)): 1 of 8 genomes (CAC1023)
- asrT (Predicted sulfite transporter): 1 of 8 genomes (CAC1512)
- asrA (Anaerobic sulfite reductase, subunit A (EC 1.8.1.-)): 1 of 8 genomes (CAC1513)
- asrB (Anaerobic sulfite reductase, subunit B (EC 1.8.1.-)): 1 of 8 genomes (CAC1514)
- asrC (Anaerobic sulfite reductase, subunit C (EC 1.8.1.-)): 1 of 8 genomes (CAC1515)
- adhE2 (Alcohol dehydrogenase (EC 1.1.1.1), Fe-dependent; Acetaldehyde dehydrogenase (EC 1.2.1.10)): 1 of 8 genomes (CAP0035)
- pflD (Pyruvate formate-lyase (EC 2.3.1.54)): 1 of 8 genomes (NT01CX_0385)
- pflC (Pyruvate formate-lyase activating enzyme (EC 1.97.1.4)): 1 of 8 genomes (NT01CX_0384)
- ctfA (Butyrate-acetoacetate CoA-transferase subunit A (EC 2.8.3.9)): 1 of 8 genomes (NT01CX_0278)
- ctfB (Butyrate-acetoacetate CoA-transferase subunit B (EC 2.8.3.9)): 1 of 8 genomes (NT01CX_0277)
- adhA (Alcohol dehydrogenase (EC 1.1.1.1), Fe-dependent): 1 of 8 genomes (CBO1438)
- nadO (NADH oxidase): 1 of 8 genomes (CKL_0591)
- PF07690 (Predicted transporter protein): 1 of 8 genomes (CKL_0592)
